FGF23-FGFR1c-KL complex
Organism: Mammalia
Source: CORUM 5.0

Subunits:
1. FGF23
2. FGFR1
3. Kl